Subunit: LSG1
Organism: Homo sapiens

Complexes listed under this subunit:
1. HT_SC_Cluster145: GNL1, ZNF622, NMD3, LSG1 [Compleat]